# Cytochrome b (UniProt Q3S213, BMDBP01526)

Organism: Bos taurus
Type: enzyme
General function: Energy production and conversion
Specific function: Component of the ubiquinol-cytochrome c reductase complex (complex III or cytochrome b-c1 complex) that is part of the mitochondrial respiratory chain. The b-c1 complex mediates electron transfer from ubiquinol to cytochrome c. Contributes to the generation of a proton gradient across the mitochondrial membrane that is then used for ATP synthesis.

## Associated metabolites
Heme